DCLK3 (Homo sapiens): relations recorded in Comparative Toxicogenomics Database
Gene-to-gene relations here were derived automatically, often by joining two papers through a shared chemical. They need not mean that one gene acts on the other.

DCLK3 is affected by CGP 52608 [PMID 28238834]; N(alpha)-methyl-L-tryptophan [PMID 31054353]; ethylparaben [PMID 37690743]; formaldehyde [PMID 27905399]; rotenone [PMID 29955902]; silicon dioxide [PMID 23806026]; triclosan [PMID 30510588]; valproic acid [PMID 29154799].
DCLK3 is in a complex with RORA.